Slc40a1: innate immunity interactions
Curated in InnateDB. Organism: Mus musculus.

Slc40a1 interacts with Jak2 (physical association). coimmunoprecipitation, macrophage, bone marrow, PMID 20530874; anti bait coimmunoprecipitation, PMID 19234114
Slc40a1 interacts with Stat3 (physical association). coimmunoprecipitation, macrophage, bone marrow, PMID 20530874